Organism: Sus scrofa
Source: miRTarBase
Content: experimentally tested microRNA to target interactions; genes are those of the organism named

Repressed targets with strong evidence (2):
- MUFA (Monounsaturated fatty acid content): Luciferase reporter assay, qRT-PCR; PMID 33081100
- PUFA (Polyunsaturated fatty acid content): Luciferase reporter assay, qRT-PCR; PMID 33081100

microRNA: ssc-miR-451
